Curated chemical-gene interactions, Comparative Toxicogenomics Database
Organism: Bos taurus

Effects on cell and tissue processes:
- the compound inhibits the reaction [Thapsigargin results in increased positive regulation of cytosolic calcium ion concentration], in Adrenal Medulla, Chromaffin Cells, Cells, Cultured (PMID 12183654)

Compound: gadolinium chloride (MeSH C038958)
